Organism: Shewanella halifaxensis (strain HAW-EB4)

Sub-pathway: L-glutamate 5-semialdehyde from L-glutamate
Step 1 of 2: Glutamate 5-kinase, gene proB (Shal_3170), UniProt B0TQC5, EC 2.7.2.11
  L-glutamate + ATP = L-glutamyl 5-phosphate + ADP [RHEA:14877]
  Location: Cytoplasm
  Evidence for the pathway: by sequence model
Step 2 of 2: Gamma-glutamyl phosphate reductase, gene proA (Shal_3169), UniProt B0TQC4, EC 1.2.1.41
  L-glutamate 5-semialdehyde + phosphate + NADP(+) = L-glutamyl 5-phosphate + NADPH + H(+) [RHEA:19541]
  Location: Cytoplasm
  Function: Catalyzes the NADPH-dependent reduction of L-glutamate 5-phosphate into L-glutamate 5-semialdehyde and phosphate. The product spontaneously undergoes cyclization to form 1-pyrroline-5-carboxylate.
  Evidence for the pathway: by sequence model

Pathway: L-proline biosynthesis (amino-acid biosynthesis) in Shewanella halifaxensis (strain HAW-EB4).
